Pathway figure: CPNE7 study schema related to EMT
Paper: The Role of CPNE7 (Copine-7) in Colorectal Cancer Prognosis and Metastasis. Hye-Jeong Kong, et al. Int J Mol Sci. 2023 Dec;24(23). PMC10706690, F6
Candidate Homo sapiens genes, from OCR of the figure and alias matching: CDH1, COL1A1, CPNE7, MMP2, MMP3, CDH2, ZEB1

Caption: CPNE7 study schema related to EMT. Relationship of signaling pathway at metastasis to the increase in CPNE7
